One subsystem of hanpo-GEM, a genome-scale metabolic model of Ogataea polymorpha: 4 reactions and 6 genes.

1. acylation of GPI inositol at 2 position, GPI-anchor assembly, step 3, EC 2.3.-.-
   6-(alpha-D-glucosaminyl)-1-phosphatidyl-1D-myo-inositol + palmitoyl-CoA ⇌ 6-(alpha-D-glucosaminyl)-O-acyl-1-phosphatidyl-1D-myo-inositol + CoA  (endoplasmic reticulum)
   Genes: Hanpo2_82690
   Evidence: PMID 12714589

2. GPI-anchor assembly, step 5, EC 2.4.1.-
   6-(alpha-D-glucosaminyl)-O-acyl-1-phosphatidyl-1D-myo-inositol + dolichyl D-mannosyl phosphate ⇌ 6-O-[alpha-D-mannosyl-(1->4)-alpha-D-glucosaminyl]-O-acyl-1-phosphatidyl-1D-myo-inositol + dolichyl phosphate  (endoplasmic reticulum)
   Genes: OLD_sce_YCL052C and Hanpo2_15538
   Evidence: PMID 11102867

3. GPI-anchor assembly, step 6, EC 2.-.-.-
   6-O-[alpha-D-mannosyl-(1->4)-alpha-D-glucosaminyl]-O-acyl-1-phosphatidyl-1D-myo-inositol + phosphatidylethanolamine backbone ⇌ 6-O-{2-O-[(2-aminoethyl)phosphoryl]-alpha-D-mannosyl-(1->4)-alpha-D-glucosaminyl}-O-acyl-1-phosphatidyl-1D-myo-inositol  (endoplasmic reticulum)
   Genes: Hanpo2_15063
   Evidence: PMID 11102867

4. GPI-anchor assembly, step 9, EC 2.-.-.-
   6-O-{alpha-D-mannosyl-(1->2)-alpha-D-mannosyl-(1->6)-2-O-[(2-aminoethyl)phosphoryl]-alpha-D-mannosyl-(1->4)-alpha-D-glucosaminyl}-O-acyl-1-phosphatidyl-1D-myo-inositol + phosphatidylethanolamine backbone ⇌ 6-[6-(2-aminoethylphosphoryl)-alpha-mannosyl-(1->6)-2-(2-aminoethylphosphoryl)-alpha-mannosyl-(1->6)-alpha-2-(2-aminoethylphosphoryl)mannosyl-(1->4)-alpha-glucosaminyl]-O-acyl-1-phosphatidyl-1D-myo-inositol + diglyceride backbone  (endoplasmic reticulum)
   Genes: Hanpo2_16207 or Hanpo2_40825
   Evidence: PMID 10793139

Genes: Hanpo2_82690, OLD_sce_YCL052C, Hanpo2_15538, Hanpo2_15063, Hanpo2_16207, Hanpo2_40825

Subsystem: Glycosylphosphatidylinositol (GPI)-anchor biosynthesis